# pepT

Organism: Escherichia coli K-12 MG1655
Source: RegulonDB 14.5
Location: 1185844-1187070, forward strand
Promoter sequences: the transcription start is the capital letter

Genes in order:
1. pepT (b1127): peptidase T

Transcription units:
- pepT, from promoter pepTp, start -21 from pepT, sequence gcaggggtaaaagtgacctgacgcaatatttgtcttttcttgcttcttaataatgttgtcAcaaaaagtgagggtgactac; activated by FNR. Weak evidence.
